# MAPK3 (part 2 of 2)
Organism: Homo sapiens
Modification: phosphorylation
Protein name: Mitogen-activated protein kinase 3

Substrates and sites (the sources may list a subunit or partner of the modifying enzyme):
MBP: Thr99 [KEA, PhosphoNetworks; PMID 1939237]; Thr125 [KEA; PMID 1939237]; Thr232 [HPRD, KEA, PhosphoSite, SIGNOR, phosphoELM; PMID 1939237, 16401070]
MCL1: Thr92 [PhosphoNetworks, PhosphoSite]; Thr163 [HPRD, KEA, PhosphoNetworks, PhosphoSite, RLIMS-P, SIGNOR, phosphoELM; PMID 15241487, 16543145, 18676833, 21507240]
MCRIP1: Ser21 [PhosphoSite, SIGNOR; PMID 25728771]; Thr30 [PhosphoSite, SIGNOR; PMID 25728771]
MCTS1: Thr81 [PhosphoSite, dbPTM; PMID 17016429]; Thr82 [PhosphoSite]
MED1: Thr1032 [HPRD, PhosphoNetworks, PhosphoSite, SIGNOR; PMID 12356758]; Thr1457 [KEA, PhosphoNetworks, PhosphoSite, SIGNOR, phosphoELM; PMID 12356758, 16314496]
MED14: Ser986 [PhosphoSite]
MEF2C: Ser397 [HPRD, phosphoELM]
METTL3: Ser43 [PhosphoSite, SIGNOR; PMID 33217317]; Ser50 [PhosphoSite, SIGNOR; PMID 33217317]; Ser525 [PhosphoSite, SIGNOR; PMID 33217317]
MITF: Ser73 [PhosphoSite]; Ser180 [HPRD, PhosphoSite, REACH, SIGNOR, Sparser; PMID 10841026, 12819038]
MKNK1: Thr250 [KEA, PhosphoNetworks; PMID 10022874]; Thr255 [KEA, PhosphoNetworks; PMID 10022874]; Thr385 [HPRD, KEA, PhosphoNetworks, PhosphoSite, SIGNOR, phosphoELM; PMID 9155018]
MKNK2: Thr244 [KEA; PMID 9155017]; Thr249 [KEA; PMID 9155017]; Thr379 [KEA; PMID 9155017]
MRTFA: Ser454 [HPRD, PhosphoSite, SIGNOR, phosphoELM; PMID 18694962, 22139079]
MTMR2: Ser58 [PhosphoSite]
MYB: Ser532 [KEA, PhosphoNetworks, PhosphoSite, SIGNOR, phosphoELM; PMID 8960373, 8798443]; Ser653 [HPRD, PhosphoSite, phosphoELM]
MYC: Ser62 [BEL-Large-Corpus, PhosphoSite, REACH, SIGNOR; PMID 31944568, 32482868]
MYCN: Ser62 [PhosphoSite]
MYLK: Ser16 [phosphoELM]; Ser947 [PhosphoSite]; Thr978 [PhosphoSite]; Ser1779 [HPRD, PhosphoSite, phosphoELM]
NANOG: Ser52 [REACH, SIGNOR; PMID 24793005, 32140262]
NCF1: Ser345 [KEA, PhosphoNetworks, PhosphoSite, SIGNOR, phosphoELM; PMID 15629715, 7520867, 8089108, 8626435, 94375440, 16778989]; Ser348 [KEA, PhosphoNetworks, PhosphoSite, phosphoELM; PMID 11485312, 11535139, 15629715, 8089108, 8626435]
NCKIPSD: Thr242 [PhosphoSite]
NCOA1: Thr1179 [BEL-Large-Corpus, HPRD, PhosphoSite, SIGNOR, phosphoELM; PMID 11073973, 12163482]; Ser1185 [BEL-Large-Corpus, HPRD, PhosphoSite, SIGNOR, phosphoELM; PMID 11073973, 12163482]
NCOA2: Ser736 [HPRD, PhosphoSite, phosphoELM]
NFATC1: Ser159 [PhosphoSite]; Ser172 [PhosphoSite, SIGNOR; PMID 10652349]
NFATC4: Ser676 [KEA, PhosphoNetworks, PhosphoSite, SIGNOR, phosphoELM; PMID 15657420]; Ser739 [PhosphoSite, phosphoELM]
NOS2: Ser745 [PhosphoSite, SIGNOR; PMID 17804409]
NOXA1: Ser282 [PhosphoSite, SIGNOR, phosphoELM; PMID 20230789]
NR3C1: Ser226 [HPRD, PhosphoSite, SIGNOR, phosphoELM; PMID 9199329]
NR3C2: Ser196 [PhosphoSite, SIGNOR; PMID 22798426]; Ser227 [PhosphoSite, SIGNOR; PMID 22798426]; Ser238 [PhosphoSite, SIGNOR; PMID 22798426]; Ser263 [PhosphoSite, SIGNOR; PMID 22798426]; Ser287 [PhosphoSite, SIGNOR; PMID 22798426]; Ser361 [PhosphoSite, SIGNOR; PMID 22798426]
NUP153: Ser257 [HPRD, PhosphoSite, phosphoELM]; Ser320 [HPRD, PhosphoSite]; Ser334 [HPRD, PhosphoSite, phosphoELM]; Ser338 [HPRD, PhosphoSite, phosphoELM]; Thr369 [HPRD, PhosphoSite, phosphoELM]; Thr388 [HPRD, PhosphoSite, SIGNOR, phosphoELM; PMID 19767751]; Thr413 [PhosphoSite]; Ser516 [HPRD, PhosphoSite, phosphoELM]; Ser522 [HPRD, PhosphoSite, phosphoELM]; Ser529 [HPRD, PhosphoSite, SIGNOR, phosphoELM; PMID 19767751]
NUP214: Ser1710 [PhosphoSite]; Ser1809 [PhosphoSite]
NUP50: Ser221 [HPRD, PhosphoSite, SIGNOR, phosphoELM; PMID 19767751]; Ser315 [PhosphoSite, SIGNOR; PMID 19767751]
OSBP2: Ser762 [PhosphoSite]; Ser763 [PhosphoSite]; Ser766 [PhosphoSite]; Ser768 [PhosphoSite]
PAK1: Thr292 [SIGNOR; PMID 14993270]
PALLD: Ser688 [PhosphoSite]; Ser808 [PhosphoSite]
PAX5: Ser189 [SIGNOR; PMID 22593617]; Ser283 [SIGNOR; PMID 22593617]
PCBP2: Ser173 [PhosphoSite, SIGNOR; PMID 17475908]; Ser189 [PhosphoSite, SIGNOR; PMID 17475908]; Thr213 [PhosphoSite, SIGNOR; PMID 17475908]; Ser272 [PhosphoSite, SIGNOR; PMID 17475908]
PCYT1A: Ser315 [SIGNOR; PMID 15788406]
PDE4D: Ser579 [PhosphoSite]; Ser651 [PhosphoSite]; Ser715 [PhosphoSite, SIGNOR; PMID 10828059]
PDE6G: Thr22 [HPRD, KEA, PhosphoSite; PMID 12624098]
PGR: Ser294 [KEA, PhosphoNetworks, PhosphoSite, SIGNOR, phosphoELM; PMID 10628747, 10655479, 12529413]
PIP5K1C: Ser650 [HPRD, PhosphoSite]
PKM: Ser37 [PhosphoSite]
PLA2G4A: Ser505 [HPRD, KEA, PhosphoSite, SIGNOR, phosphoELM; PMID 10978317, 17081983, 8381049, 8636128, 9468497]
PLCB1: Ser982 [HPRD, KEA, PhosphoNetworks, PhosphoSite, SIGNOR, phosphoELM; PMID 11287604]
PML: Thr28 [PhosphoSite]; Ser36 [HPRD, PhosphoSite, phosphoELM]; Ser38 [HPRD, PhosphoSite, phosphoELM]; Ser40 [HPRD, PhosphoSite, phosphoELM]; Ser527 [HPRD, PhosphoSite, phosphoELM]; Ser530 [HPRD, PhosphoSite, SIGNOR, phosphoELM; PMID 15093545]
POLR2A: Ser1619 [KEA, PhosphoNetworks, PhosphoSite, SIGNOR, phosphoELM; PMID 12721286, 14517250, 14662762]; Ser1626 [SIGNOR; PMID 14662762]; Ser1647 [SIGNOR; PMID 14662762]; Ser1654 [SIGNOR; PMID 14662762]; Ser1668 [SIGNOR; PMID 14662762]; Ser1675 [SIGNOR; PMID 14662762]; Ser1696 [SIGNOR; PMID 14662762]; Ser1717 [SIGNOR; PMID 14662762]; Ser1724 [SIGNOR; PMID 14662762]; Ser1738 [SIGNOR; PMID 14662762]; Ser1766 [SIGNOR; PMID 14662762]; Ser1787 [SIGNOR; PMID 14662762]; Ser1864 [PhosphoNetworks, SIGNOR; PMID 14662762]; Ser1871 [SIGNOR; PMID 14662762]; Ser1882 [PhosphoNetworks, SIGNOR; PMID 14662762]; Ser1892 [PhosphoNetworks, SIGNOR; PMID 14662762]; Ser1899 [PhosphoNetworks, SIGNOR; PMID 14662762]; Ser1913 [PhosphoNetworks, SIGNOR; PMID 14662762]; Ser1920 [PhosphoNetworks, SIGNOR; PMID 14662762]; Ser1927 [SIGNOR; PMID 14662762]; Ser1934 [PhosphoNetworks, SIGNOR; PMID 14662762]; Ser1944 [SIGNOR; PMID 14662762]; Ser1951 [SIGNOR; PMID 14662762]
POU5F1: Ser111 [PhosphoSite, REACH, SIGNOR, Sparser; PMID 23024368, 32140262]
PPARA: Ser12 [HPRD, KEA, PhosphoSite, SIGNOR, phosphoELM; PMID 10187842]; Ser21 [HPRD, KEA, PhosphoSite, SIGNOR, phosphoELM; PMID 10187842]
PPARG: Ser112 [SIGNOR; PMID 11733495]
PPP2R5C: Ser337 [SIGNOR; PMID 16456541]
PTPN12: Ser571 [PhosphoSite, Sparser; PMID 21876001]
PTPN7: Thr66 [HPRD, KEA, SIGNOR; PMID 10206983, 18088087, 16226275]; Ser93 [HPRD, KEA, SIGNOR; PMID 10206983, 16226275]; Thr105 [HPRD, KEA; PMID 10206983, 18088087]; Ser132 [KEA; PMID 10206983]; Thr171 [HPRD, PhosphoSite, phosphoELM]; Ser198 [HPRD, PhosphoSite, phosphoELM]
PTPRCAP: Ser163 [PhosphoSite, Sparser; PMID 31537385]
PTPRR: Tyr44 [KEA]; Tyr62 [KEA]; Thr116 [KEA; PMID 11493009]; Thr361 [HPRD, KEA, PhosphoSite, SIGNOR; PMID 11493009, 9857190]; Tyr370 [KEA; PMID 18083107]
PTTG1: Ser165 [SIGNOR; PMID 10906323]
PXN: Ser83 [HPRD, NCI-PID, PhosphoSite; PMID 11784715, 15494312]; Ser126 [HPRD, PhosphoSite, phosphoELM]; Ser130 [HPRD, PhosphoSite, phosphoELM]
RAB5A: Ser123 [PhosphoSite]
RAC1: Thr108 [PhosphoSite]
RAF1: Ser289 [HPRD, KEA, NCI-PID, PhosphoSite, SIGNOR, phosphoELM; PMID 15664191, 14654779, 16407412, 19541618, 19933846]; Ser296 [HPRD, KEA, NCI-PID, PhosphoSite, Reactome, SIGNOR, phosphoELM; PMID 15664191, 14654779, 16407412, 19541618, 19933846]; Ser301 [HPRD, KEA, NCI-PID, PhosphoSite, Reactome, SIGNOR, phosphoELM; PMID 18691976, 14654779, 15664191, 16407412, 19541618, 19933846]
RARG: Ser79 [PhosphoSite]
RCAN1: Ser32 [HPRD, KEA; PMID 12063245, 19413330, 19651622, 20068231]; Ser112 [HPRD, KEA; PMID 12063245, 19413330, 19651622, 20068231]; Ser167 [HPRD, KEA, PhosphoSite, SIGNOR, phosphoELM; PMID 12063245, 19413330, 19651622, 20068231]
REST: Ser861 [PhosphoSite]; Ser864 [PhosphoSite]
RGS19: Ser151 [dbPTM; PMID 10993892]
RHOA: Ser88 [PhosphoSite]; Thr100 [PhosphoSite]
RPS3: Thr42 [KEA, PhosphoNetworks, PhosphoSite, REACH, SIGNOR, phosphoELM; PMID 15950189, 20041225, 21738525]
RPS6KA1: Ser221 [NCI-PID, SIGNOR; PMID 15342917, 8387505, 9430688]; Thr359 [KEA, NCI-PID, SIGNOR; PMID 9430688, 14966081, 15342917, 8387505]; Ser363 [KEA, NCI-PID, SIGNOR; PMID 9430688, 14966081, 15342917, 8387505]; Thr368 [HPRD, PhosphoSite, phosphoELM]; Ser372 [HPRD, PhosphoSite, phosphoELM]; Ser380 [NCI-PID, SIGNOR; PMID 11335727, 11532940, 15342917, 8387505, 9430688]; Thr573 [KEA, NCI-PID, SIGNOR; PMID 9430688, 15342917, 8387505]; Ser732 [NCI-PID, SIGNOR; PMID 15342917, 8387505, 9430688]
RPS6KA3: Ser227 [SIGNOR; PMID 10980595]; Tyr529 [PhosphoSite]; Thr577 [KEA, PhosphoNetworks, PhosphoSite, SIGNOR, phosphoELM; PMID 10980595]
RPS6KA5: Ser360 [KEA, NCI-PID, PhosphoNetworks, PhosphoSite, SIGNOR, phosphoELM; PMID 11994045, 15568999, 11018520, 12414794]; Ser376 [HPRD, KEA, PhosphoSite, SIGNOR, phosphoELM; PMID 11994045, 19651622, 20068231, 14578350, 15302935, 15568999, 15684425]; Thr581 [HPRD, KEA, NCI-PID, PhosphoNetworks, PhosphoSite, SIGNOR, phosphoELM; PMID 11994045, 14578350, 15568999, 11018520, 12414794]
RPS6KB1: Ser434 [PhosphoSite]; Ser441 [SIGNOR; PMID 15774499]; Thr444 [KEA, PhosphoSite, SIGNOR; PMID 9722592, 15774499]; Ser447 [KEA, PhosphoSite; PMID 9271440]
RPTOR: Ser8 [PhosphoSite, SIGNOR; PMID 21071439]; Ser696 [PhosphoSite, SIGNOR, phosphoELM; PMID 21071439]; Ser863 [HPRD, PhosphoSite, SIGNOR, phosphoELM; PMID 21071439]
RRAS: Ser201 [PhosphoSite]
RRAS2: Ser186 [PhosphoSite]
RRN3: Ser633 [KEA, PhosphoSite, SIGNOR, phosphoELM; PMID 12620228]; Ser649 [SIGNOR; PMID 12620228]
RSPH3: Thr286 [PhosphoSite]
RUNX1: Ser276 [HPRD, PhosphoSite]; Ser293 [PhosphoSite]; Thr300 [PhosphoSite]; Ser303 [HPRD, PhosphoSite]; Ser462 [PhosphoSite]
RUNX2: Ser24 [PhosphoSite, phosphoELM]; Ser28 [HPRD, PhosphoSite, phosphoELM]; Ser43 [PhosphoSite, phosphoELM]; Ser275 [PhosphoSite, phosphoELM]; Ser294 [PhosphoSite, SIGNOR, phosphoELM; PMID 19801668]; Ser312 [PhosphoSite, SIGNOR, Sparser, phosphoELM; PMID 19801668, 29057206]; Ser314 [PhosphoSite, phosphoELM]; Ser340 [PhosphoSite, phosphoELM]; Ser503 [PhosphoSite, phosphoELM]
RXRA: Thr82 [HPRD, NCI-PID, PhosphoSite, SIGNOR, phosphoELM; PMID 10383391, 11606411, 12824162, 15688020, 17604322]; Ser260 [BEL-Large-Corpus, HPRD, KEA, NCI-PID, PhosphoSite, SIGNOR, phosphoELM; PMID 10377179, 12048211, 10383391, 11606411, 12824162, 15212693, 15688020, 17604322]
SCNN1B: Thr615 [SIGNOR; PMID 11805112]
SCNN1G: Thr622 [SIGNOR; PMID 11805112]
SEC16A: Thr593 [PhosphoSite]
SH2B1: Ser96 [HPRD, PhosphoNetworks, PhosphoSite, phosphoELM]
SHARPIN: Ser165 [PhosphoSite]
SHOC2: Thr507 [PhosphoSite, SIGNOR; PMID 30865892]
SLC6A4: Thr616 [PhosphoSite, phosphoELM]
SMAD2: Thr8 [BEL-Large-Corpus, HPRD, KEA, NCI-PID, PhosphoNetworks, PhosphoSite, REACH, SIGNOR, dbPTM, phosphoELM; PMID 11027280, 12193595, 18491316, 18691976, 19413330, 19651622, 20068231, 17081983, 10197981, 15212693, 19115199, 32210029, 9620846]; Thr220 [BEL-Large-Corpus, HPRD, KEA, NCI-PID, PhosphoNetworks, PhosphoSite, SIGNOR, phosphoELM; PMID 11027280, 12193595, 10197981, 15212693, 19115199, 9620846]; Ser245 [BEL-Large-Corpus, HPRD, KEA, NCI-PID, PhosphoNetworks, PhosphoSite, SIGNOR, phosphoELM; PMID 11027280, 12193595, 10197981, 15212693, 19115199, 9620846]; Ser250 [BEL-Large-Corpus, HPRD, KEA, NCI-PID, PhosphoNetworks, PhosphoSite, SIGNOR, phosphoELM; PMID 11027280, 12193595, 10197981, 15212693, 19115199, 9620846]; Ser255 [BEL-Large-Corpus, KEA, NCI-PID, PhosphoNetworks, PhosphoSite, SIGNOR, phosphoELM; PMID 11027280, 12193595, 10197981, 15212693, 19115199, 9620846]
SMAD4: Thr277 [HPRD, KEA, PhosphoNetworks, PhosphoSite, SIGNOR, phosphoELM; PMID 12801888]
SNTA1: Ser193 [HPRD, PhosphoSite, phosphoELM]; Ser201 [HPRD, PhosphoSite, phosphoELM]
SORBS3: Ser188 [PhosphoSite]
SOS1: Ser1132 [Reactome, SIGNOR; PMID 8816480]; Ser1167 [Reactome, SIGNOR; PMID 8816480]; Ser1178 [Reactome, SIGNOR; PMID 8816480]; Ser1193 [Reactome, SIGNOR; PMID 8816480]
SOX2: Ser251 [REACH, SIGNOR, Sparser; PMID 29556337]
SP1: Ser59 [HPRD, PhosphoNetworks, PhosphoSite, SIGNOR, phosphoELM; PMID 19318349]; Thr453 [BEL-Large-Corpus, HPRD, KEA, PhosphoNetworks, PhosphoSite, SIGNOR, phosphoELM; PMID 11904305, 14593115, 14744793, 15212693]; Thr739 [HPRD, KEA, PhosphoNetworks, PhosphoSite, SIGNOR, phosphoELM; PMID 11904305, 14593115, 14744793]
SP3: Ser73 [HPRD, PhosphoSite, SIGNOR, phosphoELM; PMID 17685427]
SPHK1: Ser225 [PhosphoSite, SIGNOR; PMID 14532121]; Ser311 [KEA, PhosphoSite; PMID 16522638]
SPHK2: Ser387 [HPRD, PhosphoSite, SIGNOR; PMID 17311928]; Thr614 [PhosphoSite, SIGNOR; PMID 17311928]
SPIB: Thr56 [HPRD, KEA, PhosphoNetworks, SIGNOR, phosphoELM; PMID 8632909]
SREBF1: Ser117 [BEL-Large-Corpus, HPRD, KEA, PhosphoNetworks, PhosphoSite, SIGNOR, phosphoELM; PMID 10915800, 18669648]; Ser147 [HPRD, KEA, PhosphoSite, phosphoELM; PMID 10915800, 18669648]
SREBF2: Ser432 [KEA, PhosphoNetworks, PhosphoSite, SIGNOR, phosphoELM; PMID 14988395]; Ser455 [KEA, PhosphoNetworks, PhosphoSite, SIGNOR, phosphoELM; PMID 14988395]
STAT1: Ser727 [HPRD, PhosphoSite, REACH, Sparser, phosphoELM; PMID 10645003, 14963018]
STAT3: Tyr705 [SIGNOR; PMID 14551213, 19723038]; Ser726 [HPRD, KEA; PMID 10521505, 11350938, 12576423, 12763138, 14551213, 18491316, 18669648, 18691976, 19413330, 20058876, 20068231, 9343414, 9872331, 10446219, 11335711, 15465816]; Ser727 [HPRD, KEA, NCI-PID, PhosphoSite, SIGNOR, Sparser, phosphoELM; PMID 10446219, 10521505, 11350938, 12576423, 12763138, 14551213, 18491316, 18669648, 18691976, 19413330, 20058876, 20068231, 9343414, 9872331, 11335711, 15465816, 11404481, 19723038, 32167126]
STAT5A: Ser726 [KEA, PhosphoNetworks; PMID 9804779]; Ser780 [HPRD, KEA, PhosphoNetworks, PhosphoSite, SIGNOR, phosphoELM; PMID 10194762, 12091337]
STK11: Ser428 [SIGNOR; PMID 25846811]
STMN1: Ser25 [HPRD, KEA, PhosphoSite, SIGNOR, phosphoELM; PMID 11135364, 16964243, 17287340, 17693683, 17924679, 18212344, 18452278, 18491316, 18669648, 18707149, 18767875, 19413330, 19415658, 19651622, 19664994, 19664995, 20058876, 20068231, 20230923, 8125092, 8325880, 8376365, 16083285, 16094384, 17081983, 8245003, 94064639, 9731215]; Ser38 [HPRD, PhosphoSite, SIGNOR, phosphoELM; PMID 9731215]
STMN2: Ser62 [HPRD, KEA, PhosphoSite, SIGNOR, phosphoELM; PMID 11718727, 9126608, 9525956]; Ser73 [HPRD, KEA, PhosphoSite, SIGNOR, phosphoELM; PMID 11718727, 9126608, 9525956]
SULT4A1: Thr11 [PhosphoSite, RLIMS-P, SIGNOR; PMID 20920535]
SYMPK: Thr1257 [PhosphoSite]
SYN3: Ser470 [HPRD, KEA, PhosphoNetworks, PhosphoSite, SIGNOR, phosphoELM; PMID 14732590]
TAB1: Ser438 [PhosphoSite]
TAL1: Ser122 [HPRD, KEA, PhosphoNetworks, PhosphoSite, SIGNOR, phosphoELM; PMID 19651622, 8423803, 11904294]
TAL2: Ser100 [HPRD, PhosphoSite, phosphoELM]
TCF3: Thr355 [HPRD, KEA, PhosphoSite, SIGNOR, phosphoELM; PMID 14592976]
TFCP2: Ser291 [SIGNOR; PMID 19237534]; Ser309 [SIGNOR; PMID 19237534]
TH: Thr8 [KEA; PMID 1973163]; Ser31 [PhosphoSite]; Ser35 [PhosphoSite]; Ser58 [PhosphoSite]; Ser62 [HPRD, KEA, PhosphoSite, REACH, SIGNOR, Sparser; PMID 14570886, 19945993, 23321789, 23970867, 7901013]
THRB: Ser142 [KEA, PhosphoSite, SIGNOR, phosphoELM; PMID 12809513]
TOB1: Ser152 [HPRD, PhosphoSite, REACH, SIGNOR, Sparser; PMID 12050114, 19270514]; Ser154 [HPRD, PhosphoSite, REACH, SIGNOR, Sparser; PMID 12050114, 12151396, 19270514]; Ser164 [HPRD, PhosphoSite, REACH, RLIMS-P, SIGNOR, Sparser; PMID 12050114, 12151396, 19270514]
TOP2A: Ser1213 [HPRD, KEA, PhosphoNetworks, PhosphoSite, phosphoELM; PMID 12569090, 15302935, 16565220, 16964243, 17081983, 7635160]; Ser1247 [HPRD, KEA, PhosphoSite, phosphoELM; PMID 12569090, 15302935, 16565220, 17081983, 7635160]; Ser1354 [HPRD, KEA, PhosphoNetworks, PhosphoSite, phosphoELM; PMID 12569090, 15302935, 16565220, 17081983, 7635160]; Ser1361 [HPRD, KEA, PhosphoSite, phosphoELM; PMID 12569090, 7635160]; Ser1393 [HPRD, KEA, PhosphoNetworks, PhosphoSite, phosphoELM; PMID 12569090, 16565220, 17081983, 7635160]
TP53: Ser15 [HPRD, PhosphoSite, REACH, SIGNOR, phosphoELM; PMID 12955074, 20840867]; Thr55 [HPRD, PhosphoSite, phosphoELM]; Ser392 [PhosphoSite]
TRAP1: Ser511 [PhosphoSite]
TRPV3: Thr264 [PhosphoSite, SIGNOR; PMID 29084846]
TSC2: Ser540 [SIGNOR; PMID 15851026]; Ser664 [BEL-Large-Corpus, HPRD, NCI-PID, PhosphoSite, SIGNOR, phosphoELM; PMID 15851026, 18794886]
TTK: Ser821 [HPRD, PhosphoSite, phosphoELM]
TWIST1: Ser68 [PhosphoSite, SIGNOR; PMID 21502402]
UBTF: Thr117 [BEL-Large-Corpus, HPRD, KEA, PhosphoNetworks, PhosphoSite, SIGNOR, phosphoELM; PMID 11741541]; Thr201 [HPRD, KEA, PhosphoNetworks, PhosphoSite, SIGNOR, phosphoELM; PMID 11741541, 18669648, 19007248, 20068231]
WASF2: Ser343 [PhosphoSite]; Thr346 [PhosphoSite]; Ser351 [PhosphoSite]
WTAP: Thr148 [PhosphoSite]; Ser306 [PhosphoSite]; Ser341 [PhosphoSite]
WWC1: Ser542 [PhosphoSite]; Ser548 [PhosphoSite, SIGNOR; PMID 24269383]
XBP1: Ser68 [PhosphoSite]; Ser181 [PhosphoSite]
XPO5: Thr345 [SIGNOR; PMID 27846390]; Ser416 [SIGNOR; PMID 27846390]; Ser497 [SIGNOR; PMID 27846390]
YTHDF2: Ser39 [PhosphoSite]; Thr381 [PhosphoSite]